Type: protein
Organism: Homo sapiens

Targets:
- [this protein] up-regulates Chromosome_segregation (phenotype) (indirect). PMID 26243146
- [this protein] up-regulates Microtubule_polimerization (phenotype) (indirect). PMID 26243146
- [this protein] is a component of NSL histone acetyltransferase (complex). PMID 20018852

Regulator: KANSL3
Identifier: Q9P2N6
Protein name: KAT8 regulatory NSL complex subunit 3